Apba3 (MGI:MGI:1888527)
GO-CAM causal activity model. Organism: Mus musculus.

Annotated activities:
- Apba3 acts causally upstream of or within regulation of gene expression (occurs in neuron; input Gria1) [PMID 17167098]
- Apba3 acts causally upstream of or within regulation of gene expression (occurs in neuron; input Apbb1) [PMID 17167098]
- Apba3 acts causally upstream of or within in utero embryonic development [PMID 17167098]
- Apba3 acts causally upstream of or within regulation of gene expression (occurs in neuron; input Apbb3) [PMID 17167098]
- Apba3 acts causally upstream of or within regulation of gene expression (occurs in neuron; input Apbb2) [PMID 17167098]
- Apba3 acts causally upstream of or within chemical synaptic transmission (occurs in central nervous system) [PMID 17167098]
- Apba3 acts causally upstream of or within regulation of gene expression (occurs in neuron; input Stxbp1) [PMID 17167098]